MNXR167659: reaction in the MetaNetX namespace

Reaction: (3R)-hydroxy-(10Z,13Z,16Z,19Z,22Z,25Z)-octacosahexaenoyl-CoA (MNXM145989) + NADP(+) (MNXM5) = 3-oxo-(10Z,13Z,16Z,19Z,22Z,25Z)-octacosahexaenoyl-CoA (MNXM146083) + H(+) (MNXM1) + NADPH (MNXM738702)
Mass and charge balanced.
Compounds:
- (3R)-hydroxy-(10Z,13Z,16Z,19Z,22Z,25Z)-octacosahexaenoyl-CoA (MNXM145989; chebi:76494), C49H74N7O18P3S, charge -4, SMILES CC/C=C\C/C=C\C/C=C\C/C=C\C/C=C\C/C=C\CCCCCC[C@@H](O)CC(=O)SCCNC(=O)CCNC(=O)[C@H](O)C(C)(C)COP(=O)([O-])OP(=O)([O-])OC[C@H]1O[C@@H](N2C=NC3=C2N=CN=C3N)[C@H](O)[C@@H]1OP(=O)([O-])[O-]
- NADP(+) (MNXM5; chebi:58349), C21H25N7O17P3, charge -3, SMILES NC(=O)C1=CC=C[N+]([C@@H]2O[C@H](COP(=O)([O-])OP(=O)([O-])OC[C@H]3O[C@@H](N4C=NC5=C4N=CN=C5N)[C@H](OP(=O)([O-])[O-])[C@@H]3O)[C@@H](O)[C@H]2O)=C1
- 3-oxo-(10Z,13Z,16Z,19Z,22Z,25Z)-octacosahexaenoyl-CoA (MNXM146083; chebi:74311), C49H72N7O18P3S, charge -4, SMILES CC/C=C\C/C=C\C/C=C\C/C=C\C/C=C\C/C=C\CCCCCCC(=O)CC(=O)SCCNC(=O)CCNC(=O)[C@H](O)C(C)(C)COP(=O)([O-])OP(=O)([O-])OC[C@H]1O[C@@H](N2C=NC3=C2N=CN=C3N)[C@H](O)[C@@H]1OP(=O)([O-])[O-]
- H(+) (MNXM1; mnx:PROTON), H, charge 1, SMILES [H+]
- NADPH (MNXM738702; chebi:57783), C21H26N7O17P3, charge -4, SMILES NC(=O)C1=CN([C@@H]2O[C@H](COP(=O)([O-])OP(=O)([O-])OC[C@H]3O[C@@H](N4C=NC5=C4N=CN=C5N)[C@H](OP(=O)([O-])[O-])[C@@H]3O)[C@@H](O)[C@H]2O)C=CC1

The same reaction in each source database:
- Rhea 39587: 3-oxo-(10Z,13Z,16Z,19Z,22Z,25Z)-octacosahexaenoyl-CoA + NADPH + H(+) = (3R)-hydroxy-(10Z,13Z,16Z,19Z,22Z,25Z)-octacosahexaenoyl-CoA + NADP(+)
